Automatic matches of the figure's words to Homo sapiens gene names (unchecked): TF, GCH1, GPX4, BID

Caption: Increasing ROS triggers mitochondrial damage related to ferroptosis under cysteine starvation. The pathways correlated with reactive oxygen species (ROS) accumulation are as follows. (1) Cystine turns into cysteine after entering the cytoplasm by system xC−; the latter involves glutathione (GSH) biosynthesis with the catalysis of γ-glutamylcysteine ligase (GCL), glutathione synthetase (GS), and glycine; and GSH as a cofactor further facilitates the scavenging of ROS by glutathione peroxidase 4 (GPX4). (2) Ferric irons transferred by transferrin (Tf) become ferrous irons after entering the cytoplasm by the transferrin receptor (TFR); the ferrous irons enrich the labile iron pool (LIP), which facilitates the generation of ROS via the Fenton reaction and enzymatic reaction (e.g., LOXs). (3) L-Glutamine (L-Gln) becomes ketoglutaric acid (α-KG) via glutaminolysis after entering the cytoplasm by solute carrier family 1 member 5 (SLC1A5), and α-KG supplies a carbon source for the tricarboxylic acid (TCA) cycle, which activates the electron transfer chain (ETC) to generate ETC-ROS. (4) The coenzyme Q10 (ubiquinone/CoQ10) derived from the mevalonate pathway (MVA pathway) and its reduced form ubiquinol (CoQ10-H2) generated via the NADH-FSP1-CoQ10pathway and the GCH1-BH4-phospholipid axis participate in the scavenging on lipid ROS. The increase in ROS triggers ROS-induced ROS release (RIRR), which promotes proapoptotic protein BID translocation into the mitochondria. Then, the collapse of mitochondrial membrane potential (MMP) and the sustained opening of the mitochondrial permeability transition pore (mPTP) cause mitochondrial damage, inducing ferroptosis. Inducers of ferroptosis are in red; inhibitors of ferroptosis are in green. Relevant abbreviations: NADH: nicotinamide adenine dinucleotide; FSP1: ferroptosis suppressor protein 1; GCH1: GTP cyclohydrolase-1; BH4: tetrahydrobiopterin.
Paper: Revisiting Tumors and the Cardiovascular System: Mechanistic Intersections and Divergences in Ferroptosis. Yani Wang, et al. Oxid Med Cell Longev. 2020;2020:9738143. PMC7450308, F1
Pathway figure: Increasing ROS triggers mitochondrial damage related to ferroptosis under cysteine starvation
